Globoside GalGlcNAc-GalGb4Cer

SwissLipids class SLM:000758300.
Synonyms: beta-D-Gal-(1->4)-beta-D-GlcNAc-(1->6)-[beta-D-Gal-(1->3)]-beta-D-GalNAc-(1->3)-alpha-D-Gal-(1->4)-beta-D-Gal-(1->4)-beta-D-Glc-(1<->1')-Cer
Parent class: Globoside
Formula: C50H83N3O38R2
SMILES: [C@H]([C@@H](*)O)(NC(=O)*)CO[C@@H]1O[C@@H]([C@@H](O[C@@H]2O[C@@H]([C@H](O[C@@H]3[C@@H]([C@@H](O[C@H]4[C@@H]([C@H]([C@@H](O)[C@H](O4)CO[C@H]5[C@@H]([C@H]([C@H](O[C@@H]6O[C@@H]([C@H](O)[C@@H]([C@H]6O)O)CO)[C@H](O5)CO)O)NC(C)=O)O[C@@H]7O[C@@H]([C@H](O)[C@@H]([C@H]7O)O)CO)NC(C)=O)[C@H]([C@H](O3)CO)O)O)[C@@H]([C@H]2O)O)CO)[C@@H]([C@H]1O)O)CO
ChEBI: CHEBI:140705
Subclasses: Globoside GalGlcNAc-GalGb4Cer (d18:0); Globoside GalGlcNAc-GalGb4Cer (d18:1(4E)); Globoside GalGlcNAc-GalGb4Cer (t18:0)